norsolorinate anthrone (cpd23483) in ModelSEED biochemistry

formula C20H19O6, charge -1, mass 356.0; SMILES CCCCCC(=O)c1c(O)cc2cc3cc(O)cc(O)c3c([O-])c2c1O; InChIKey CSMKNNHUUCATSR-UHFFFAOYSA-M

Synonyms: 2-Hexanoyl-1,3,6,8-tetrahydroxyanthracen-9(10H)-one; 3-hexanoyl-4,5-dihydroxy-10-oxo-9,10-dihydroanthracene-2,7-diolate; 6-hexanoyl-4,5,7-trihydroxy-10-oxo-9,10-dihydroanthracen-2-olate; Noranthrone; Norsolorinic acid anthrone; noranthrone; norsolorinic acid anthrone

KEGG C20453; MetaCyc CPD-12588; ChEBI 77904

Formed in:
- 7 H+ + 7 Malonyl-CoA + Hexanoyl-ACP <=> 2 H2O + 7 CoA + 7 CO2 + ACP + norsolorinate anthrone (rxn40096, EC 2.3.1.221)
Consumed in:
- O2 + norsolorinate anthrone => H2O + hexanoyl-1,3,6,8-tetrahydroxy-anthraquinone (rxn22001, EC 1.13.12.20)
- norsolorinate anthrone => Acetyl-CoA (rxn25601)